Organism: Psychromonas ingrahamii (strain DSM 17664 / CCUG 51855 / 37)

Sub-pathway: CO(2) and NH(3) from urea (urease route)
Step 1 of 1: Urease subunit gamma, gene ureA (Ping_2992), UniProt A1SYX9, EC 3.5.1.5
  urea + 2 H2O + H(+) = hydrogencarbonate + 2 NH4(+) [RHEA:20557]
  Location: Cytoplasm
  Evidence for the pathway: by sequence model
Step 1 of 1: Urease subunit beta, gene ureB (Ping_2993), UniProt A1SYY0, EC 3.5.1.5
  urea + 2 H2O + H(+) = hydrogencarbonate + 2 NH4(+) [RHEA:20557]
  Location: Cytoplasm
  Evidence for the pathway: by sequence model
Step 1 of 1: Urease subunit alpha, gene ureC (Ping_2994), UniProt A1SYY1, EC 3.5.1.5
  urea + 2 H2O + H(+) = hydrogencarbonate + 2 NH4(+) [RHEA:20557]
  Cofactors: Ni cation
  Location: Cytoplasm
  Evidence for the pathway: by sequence model

Pathway: urea degradation (nitrogen metabolism) in Psychromonas ingrahamii (strain DSM 17664 / CCUG 51855 / 37).
